MNXR203928: reaction in the MetaNetX namespace

Reaction: hydrogencarbonate (MNXM1094693) [side 1] + (2S)-2-isopropyl-3-oxosuccinate (MNXM1602) [side 2] = hydrogencarbonate (MNXM1094693) [side 2] + (2S)-2-isopropyl-3-oxosuccinate (MNXM1602) [side 1]
Mass and charge balanced. Transport between compartments.

The same reaction in each source database:
- VMH 3DHCHOLt: Bicarbonate [cytosol] + 3-Dehydrocholate [extracellular] => Bicarbonate [extracellular] + 3-Dehydrocholate [cytosol]
